Reaction: water (CHEBI:15377) + cyclobutadithymidine residue (CHEBI:65287) => cyclobutane pyrimidine dimer 5'-phosphate residue (CHEBI:137035) + DNA 3'-a,b-unsaturated aldehyde (CHEBI:137036)

Catalytic residues:
- Thr2 (Thr2 in PDB 1vas chain A, CATH 1.10.440.10), N-term: covalently attached, electron pair acceptor, electron pair donor, hydrogen bond acceptor, hydrogen bond donor, nucleofuge, nucleophile, proton acceptor, proton donor
- Arg22 (Arg22 in PDB 1vas chain A, CATH 1.10.440.10): electrostatic stabiliser, hydrogen bond donor
- Arg26 (Arg26 in PDB 1vas chain A, CATH 1.10.440.10): electrostatic stabiliser, hydrogen bond donor
- Glu23 (Gln23 in PDB 1vas chain A, CATH 1.10.440.10): hydrogen bond acceptor, hydrogen bond donor, proton acceptor, proton donor

Mechanism proposal 1 (rating 3 of 3): The glycosylase step proceeds by an SN2 mechanism. The neutral N-terminus(Thr2) performs a nucleophilic attack on ribose C1' of the 5'-thymine of the dimer. The susceptibility of C1' to nucleophilic attack is enhanced by a hydrogen bond between Glu23 and O4' of the ribose. The transition state is stabilised by the hydrogen bond as well. The positively charged Arg22 and Arg26 provides favourable electrostatic interactions to the transition state and hence stabilising it. Glu23 protonates ribose O4', leading to the opening of the ribose ring and the formation of the protonated Schiff base, the product of the glycosylase reaction, which is stabilised by Glu23. The AP endonuclease step proceeds via a beta-elimination mechanism. Glu23 acts as a base to remove the pro-S 2'-hydrogen of the opened ribose, leading to the cleavage of the phosphodiester bond. It is followed by the hydrolysis of the Schiff base by a water molecule, leading to the dissociation of the enzyme and the formation of an alpha-beta-unsaturated aldehyde.
Step 1. The N-terminus of the enzyme, Thr2, attacks the C1 carbon of the deoxyribose ring at the 5' end of the DNA molecule in a nucleophilic substitution, cleaving the bond to the damaged base
Step 2. The oxyanion initiates an isomerisation which causes the nitrogen of the base to deprotonate water, which in turn deprotonates the N-terminal Thr2.
Step 3. The lone pair on the N-terminal Thr2 initiates an elimination, cleaving the C1-O bond of the deoxyribose ring, which in turn deprotonates Glu23
Step 4. Glu23 deprotonates the C2 of the deoxyribose ring, causing a double bond rearrangement.
Step 5. The lone pair on the N-terminal Thr2 initiates an elimination of the phosphate, which in turn deprotonates Glu23
Step 6. Glu23 deprotonates water, which attacks the C1 bound to the N-terminal Thr2 in a nucleophilic addition.
Step 7. The N-terminal Thr2 deprotonates the newly formed alcohol group.
Step 8. The oxyanion initiates an elimination of the N-terminal Thr2, regenerating the enzyme active site.
Chemical components: bimolecular nucleophilic addition, enzyme-substrate complex formation, intermediate terminated, overall product formed, bimolecular nucleophilic substitution, native state of enzyme regenerated, proton relay, enzyme-substrate complex cleavage, unimolecular elimination by the conjugate base, assisted tautomerisation (not keto-enol), intermediate collapse, decyclisation, overall reactant used, schiff base formed, intermediate formation, proton transfer
References: (PMID:8521494); (PMID:8419366); (PMID:1409651); (PMID:10423235); (PMID:1575827); (PMID:16916523)

The enzyme is deoxyribonuclease (pyrimidine dimer) (EC 3.1.25.1), M-CSA entry 162. Reference protein:  (P04418) of Enterobacteria phage T4 (Bacteriophage T4).
Endonuclease V removes pyrimidine dimers in DNA induced by UV radiation. The enzyme first associates with the DNA and locates the damaged site by a scanning mechanism. It catalyses 2 reactions to remove DNA pyrimidine dimers: (1)cleavage of glycosidic bond by pyrimidine dimer glycosylase activity, which hydrolyses the N-glycosyl bond of the 5'-thymidine in the thymine dimer site and (2)incision of the phosphodiester bond at the apyrimidinic site via a beta-elimination reaction by the apurinic/apyrimidinic(AP) endonuclease activity.
